Subunit: G3BP2
Organism: Homo sapiens

Complexes listed under this subunit:
1. TRIM25-G3BP2 complex: TRIM25, G3BP2 [CORUM; PMID 29379164]